Protein: Caskin1 (CASK interacting protein 1)
Species: Rattus norvegicus
Database: PhosphoSitePlus regulatory sites
Protein type: Adaptor/scaffold
UniProt: Q8VHK2

Modified sites with a known effect (3):
- Y296 phosphorylation: TKDYCNNyDLTSLNV | domain SH3_2 | function: protein conformation | note: Phosphorylation leads to structural changes in the SH3 domain. | PMID 23181695
- Y336 phosphorylation: TGNDRVGyFPSSLGE | domain SH3_2 | function: protein conformation | note: Phosphorylation leads to structural changes in the SH3 domain. | PMID 23181695
- S1258 phosphorylation: VPLPGPGsPEVKRAH | process: signaling pathway regulation | PMID 30411139
